Pathway: L-lysine biosynthesis via DAP pathway
Organism: Exiguobacterium artemiae (strain DSM 17290 / CCUG 55495 / CIP 109462 / JCM 13490 / 255-15) (Exiguobacterium sibiricum)

Class: Amino-acid biosynthesis

Sub-pathway: (S)-tetrahydrodipicolinate from L-aspartate
Step 3 of 4: 4-hydroxy-tetrahydrodipicolinate synthase, gene dapA (Exig_0487), UniProt B1YJ39, EC 4.3.3.7
  L-aspartate 4-semialdehyde + pyruvate = (2S,4S)-4-hydroxy-2,3,4,5-tetrahydrodipicolinate + H2O + H(+) [RHEA:34171]
  Location: Cytoplasm
  Function: Catalyzes the condensation of (S)-aspartate-beta-semialdehyde [(S)-ASA] and pyruvate to 4-hydroxy-tetrahydrodipicolinate (HTPA).
  Evidence for the pathway: by sequence model
Step 4 of 4: 4-hydroxy-tetrahydrodipicolinate reductase, gene dapB (Exig_0488), UniProt B1YJ40, EC 1.17.1.8
  (S)-2,3,4,5-tetrahydrodipicolinate + NAD(+) + H2O = (2S,4S)-4-hydroxy-2,3,4,5-tetrahydrodipicolinate + NADH + H(+) [RHEA:35323]
  (S)-2,3,4,5-tetrahydrodipicolinate + NADP(+) + H2O = (2S,4S)-4-hydroxy-2,3,4,5-tetrahydrodipicolinate + NADPH + H(+) [RHEA:35331]
  Location: Cytoplasm
  Evidence for the pathway: by sequence model

Sub-pathway: LL-2,6-diaminopimelate from (S)-tetrahydrodipicolinate (acetylase route)
Step 1 of 3: 2,3,4,5-tetrahydropyridine-2,6-dicarboxylate N-acetyltransferase, gene dapH (Exig_0489), UniProt B1YJ41, EC 2.3.1.89
  (S)-2,3,4,5-tetrahydrodipicolinate + acetyl-CoA + H2O = L-2-acetamido-6-oxoheptanedioate + CoA [RHEA:13085]
  Function: Catalyzes the transfer of an acetyl group from acetyl-CoA to tetrahydrodipicolinate.
  Evidence for the pathway: by sequence model
Step 3 of 3: N-acetyldiaminopimelate deacetylase, gene Exig_2019, UniProt B1YJ90, EC 3.5.1.47
  N-acetyl-(2S,6S)-2,6-diaminopimelate + H2O = (2S,6S)-2,6-diaminopimelate + acetate [RHEA:20405]
  Function: Catalyzes the conversion of N-acetyl-diaminopimelate to diaminopimelate and acetate.
  Evidence for the pathway: by sequence model
